Pathway figure: Roles of abscisic acid (ABA) in modulating plant defence and hormone responses
Paper: Roles of plant hormones in the regulation of host–virus interactions. Mazen Alazem, et al. Mol Plant Pathol. 2015 Jun;16(5):529-540. PMC6638471, F2
Candidate Homo sapiens genes, from OCR of the figure and alias matching: AGO1, NPR1, SMC3, AGO2, ERVW-4, CREBBP, EIF4E, OPN1LW, PAG1, PCBP4, CTAA1, LNPEP, SERPINB6, HACD1, CAP1, SORBS1, BRD4, CAP2, NDRG1, STK38, PADI4, CD302, EPHX1, SCPEP1, VTRNA1-1

Caption: Roles of abscisic acid (ABA) in modulating plant defence and hormone responses. I. SA pathway: ABA suppresses the salicylic acid (SA) pathway. Certain temperature‐sensitive R proteins [Toll/interleukin‐1 receptor‐nucleotide‐binding site‐leucine‐rich repeat (TIR‐NBS‐LRR)‐type] translocate from the cytosol to the nucleus at low temperatures. In ABA‐deficient mutants, such proteins lose their temperature sensitivity, localize in the nucleus and act against their specific pathogens (Mang et al., ). Pretreatment with ABA suppresses certain genes involved in SA biosynthesis and signalling (e.g. SID1 and NPR1), and thereby negates SA‐induced resistance against biotrophic pathogens (Yasuda et al., ). II. miRNA pathway: ABA affects microRNA (miRNA) biosynthesis at several levels. Certain mutants, such as hyl1 (HYPONASTIC LEAVES 1) and dcl1 (DICER‐LIKE 1), are hypersensitive to ABA, whereas AGO1 homeostasis is regulated by ABA through miR168a. At the protein level, ABA stabilizes CBP20 and CBP80 (CAP‐BINDING PROTEINS 20 and 80), which are required for capping of the 5′ untranslated region (UTR) of synthesized miRNAs (Kim et al., ; Li et al., ). III. siRNA machinery: ABA indirectly affects the small interfering RNA (siRNA) pathway. The mutants dcl2, dcl3, dcl4 and sgs3 (SUPPRESSOR OF GENE SILENCING 3) are hypersensitive to ABA (Zhang et al., ).
